Organism: Homo sapiens

Ligands in cell-cell communication lists:
1. ADRB2 (Beta-2 adrenergic receptor): listed by Cellinker (via LIANA)
2. OPRM1 (Mu-type opioid receptor): listed by Cellinker (via LIANA)

Receptor: VAPA
Protein name: Vesicle-associated membrane protein-associated protein A